Curated chemical-gene interactions, Comparative Toxicogenomics Database
Organism: Dreissena polymorpha

The compound results in decreased expression of protein:
- ACHE (PMID 16085276)

Interactions in context:
- [the compound co-treated with terbutylazine] results in decreased expression of ACHE protein (PMID 16085276)

Compound: Chlorpyrifos (MeSH D004390)
